Compound: 18-Carbamoyl-3,5,7,9,11,13,15,17-octaoxooctadecanoyl-[acp]
KEGG compound C12441

[Properties]
Formula: C19H20NO10SR

[Reactions]
Malonamoyl-CoA + 8 Malonyl-CoA + Acyl-carrier protein <=> 18-Carbamoyl-3,5,7,9,11,13,15,17-octaoxooctadecanoyl-[acp] + 8 CO2 + 9 CoA (R06641, EC 2.3.1.-)
18-Carbamoyl-3,5,7,9,11,13,15,17-octaoxooctadecanoyl-[acp] + NADPH + H+ <=> C-9 Reduced nonaketamide + NADP+ (R06642, EC 1.1.1.-)
Malonamoyl-[acyl-carrier protein] + 8 Malonyl-CoA <=> 18-Carbamoyl-3,5,7,9,11,13,15,17-octaoxooctadecanoyl-[acp] + 8 CO2 + 8 CoA (R11516, EC 2.3.1.260)

[Pathways]
Tetracycline biosynthesis (map00253)
Biosynthesis of type II polyketide backbone (map01056)
Metabolic pathways (map01100)
Biosynthesis of secondary metabolites (map01110)

[Modules]
Type II polyketide backbone biosynthesis, acyl-CoA + malonyl-CoA => polyketide (M00778)

[Comment]
Generic compound in reaction hierarchy

[Cross-references]
PubChem: 582831
